Reaction: ITP (MNXM1103428) + beta-D-glucosamine (MNXM1105684) = alpha-D-glucosamine 6-phosphate (MNXM1104065) + IDP (MNXM1104559)
Mass and charge balanced.
Compounds:
- ITP (MNXM1103428; chebi:61402), C10H11N4O14P3, charge -4, SMILES O=C1NC=NC2=C1N=CN2[C@@H]1O[C@H](COP(=O)([O-])OP(=O)([O-])OP(=O)([O-])[O-])[C@@H](O)[C@H]1O
- beta-D-glucosamine (MNXM1105684; chebi:28393), C6H13NO5, charge 0, SMILES N[C@@H]1[C@@H](O)[C@H](O)[C@@H](CO)O[C@H]1O
- alpha-D-glucosamine 6-phosphate (MNXM1104065; chebi:75989), C6H13NO8P, charge -1, SMILES [NH3+][C@@H]1[C@@H](O)[C@H](O)[C@@H](COP(=O)([O-])[O-])O[C@@H]1O
- IDP (MNXM1104559; chebi:58280), C10H11N4O11P2, charge -3, SMILES O=C1NC=NC2=C1N=CN2[C@@H]1O[C@H](COP(=O)([O-])OP(=O)([O-])[O-])[C@@H](O)[C@H]1O

The same reaction in each source database:
- BiGG: D-Glucosamine 6-phosphate + H+ + IDP C10H11N4O11P2 = ITP C10H11N4O14P3 + D-Glucosamine
- KEGG: ITP + D-Glucosamine <=> IDP + D-Glucosamine 6-phosphate
- ModelSEED: ITP + GLUM = H+ + IDP + D-Glucosamine phosphate
- ModelSEED: ITP + beta-D-Glucosamine = H+ + IDP + D-Glucosamine phosphate
- VMH: ITP(3-) + D-Glucosamine => h + IDP(3-) + D-Glucosamine 6-phosphate

Names: Glycolysis / Glyconeogenesis; ITP:D-glucosamine 6-phosphotransferase; R01964; hexokinase
EC numbers: 2.7.1.1 (hexokinase)
Source identifiers: BiGG r0363, KEGG R01964, ModelSEED rxn01442, ModelSEED rxn15287, VMH r0363
MetaNetX MNXR173265
